Organism: Mus musculus
Source: CellChatDB v2

Ligand -> receptor pairs (+ joins subunits):
1. Col3a1 -> Adgrg1 (cell-cell contact; PMID 31462748)
2. Gast -> Adgrg1 (cell-cell contact; PMID 31462748)
3. Tgm2 -> Adgrg1 (cell-cell contact; PMID 31462748)
4. Col4a1 -> Adgrg6 (cell-cell contact; PMID 31462748)
5. Col4a2 -> Adgrg6 (cell-cell contact; PMID 31462748)
6. Col4a3 -> Adgrg6 (cell-cell contact; PMID 31462748)
7. Col4a4 -> Adgrg6 (cell-cell contact; PMID 31462748)
8. Col4a5 -> Adgrg6 (cell-cell contact; PMID 31462748)
9. Col4a6 -> Adgrg6 (cell-cell contact; PMID 31462748)
10. Lama2 -> Adgrg6 (cell-cell contact; PMID 31462748)
11. Prnp -> Adgrg6 (cell-cell contact; PMID 31462748)

Ligand-side genes: Col3a1 (Collagen alpha-1(III) chain); Col4a1 (Collagen alpha-1(IV) chain); Col4a2 (Collagen alpha-2(IV) chain); Col4a3 (Collagen alpha-3(IV) chain); Col4a4 (Collagen alpha-4(IV) chain); Col4a5 (Collagen alpha-5(IV) chain); Col4a6; Gast (Gastrin); Lama2 (Laminin subunit alpha-2); Prnp (Major prion protein); Tgm2 (Protein-glutamine gamma-glutamyltransferase 2)
Receptor genes: Adgrg1 (Adhesion G protein-coupled receptor G1); Adgrg6 (Adhesion G protein-coupled receptor G6)

Signalling family: ADGRG signalling